Regulon: fhlA regulon
Organism: Escherichia coli K-12 MG1655
Source: CoryneRegNet 7
Regulator gene: b2731, DNA-binding transcriptional activator FhlA

Activated targets (30):
- fdhF (b4079), formate dehydrogenase H: site CGTCAGTTTTGACG and AATACCGCGTGACA, experimental (RegulonDB)
Operon starting at b2481
  - hyfA (b2481), hydrogenase 4 component A: site GCGACACGGGTGTC, experimental (RegulonDB)
  - hyfD (b2484), hydrogenase 4 component D: experimental (RegulonDB)
  - hyfE (b2485), hydrogenase 4 component E: experimental (RegulonDB)
  - hyfJ (b2490), putative hydrogenase 4 assembly protein: experimental (RegulonDB)
  - hyfI (b2489), hydrogenase 4 catalytic subunit HyfI: experimental (RegulonDB)
  - hyfR (b2491), DNA-binding transcriptional activator HyfR: experimental (RegulonDB)
  - hyfF (b2486), hydrogenase 4 component F: experimental (RegulonDB)
  - focB (b2492), formate channel FocB: experimental (RegulonDB)
  - hyfG (b2487), hydrogenase 4 catalytic subunit HyfG: experimental (RegulonDB)
  - hyfH (b2488), hydrogenase 4 component H: experimental (RegulonDB)
  - hyfC (b2483), hydrogenase 4 component C: experimental (RegulonDB)
  - hyfB (b2482), hydrogenase 4 component B: experimental (RegulonDB)
Operon starting at b2725
  - hycE (b2721), hydrogenase 3 large subunit: experimental (RegulonDB)
  - hycH (b2718), formate hydrogenlyase assembly protein: experimental (RegulonDB)
  - hycF (b2720), hydrogenase 3: experimental (RegulonDB)
  - hycG (b2719), hydrogenase 3: experimental (RegulonDB)
  - hycD (b2722), hydrogenase 3 membrane subunit HycD: experimental (RegulonDB)
  - hycI (b2717), hydrogenase 3 maturation protease: experimental (RegulonDB)
  - hycA (b2725), regulator of the transcriptional regulator FhlA: site TGTCATTTCGACA and TCGCCGTGTCGACG, experimental (RegulonDB)
  - hycC (b2723), hydrogenase 3 membrane subunit HycC: experimental (RegulonDB)
  - hycB (b2724), hydrogenase 3: experimental (RegulonDB)
Operon starting at b2726
  - hypA (b2726), hydrogenase 3 Ni(2(+)) incorporation protein HypA: site TGTCATTTTTGACG and TGTCATTTTCGACA, experimental (RegulonDB)
  - hypE (b2730), carbamoyl dehydratase HypE: experimental (RegulonDB)
  - hypD (b2729), Fe-(CN)2CO cofactor assembly scaffold protein HypD: experimental (RegulonDB)
  - fhlA (b2731), DNA-binding transcriptional activator FhlA: experimental (RegulonDB)
  - hypB (b2727), hydrogenase isoenzymes Ni(2(+)) incorporation protein HypB: experimental (RegulonDB)
  - hypC (b2728), hydrogenase maturation factor HypC: experimental (RegulonDB)
Operon starting at b2713
  - hydN (b2713), putative electron transport protein HydN: experimental (RegulonDB)
  - hypF (b2712), carbamoyl--: experimental (RegulonDB)
